Reduced-Amicyanins (cpd28064) in ModelSEED biochemistry

formula H2CuN2R3S, charge 1; SMILES *[NH][Cu+]([NH]*)[S]*

Synonyms: a reduced amicyanin

MetaCyc Reduced-Amicyanins

Formed in:
- H2O + Methanamine + Oxidized-Amicyanins <=> NH3 + Formaldehyde + 2 H+ + Reduced-Amicyanins (rxn23809, EC 1.4.9.1)
- H2O + Methanamine + 2 Oxidized-Amicyanins <=> NH3 + Formaldehyde + 2 H+ + 2 Reduced-Amicyanins (rxn45002, EC 1.4.9.1)